Relations of Homo sapiens PIK3R4 in HumanCyc, through Pathway Commons
Pathway Commons derived these pairs by rule from the database's reactions. Any PMIDs belong to those reactions, and may not test the pair.

PIK3R4 catalyses a step that follows the step catalysed by OGA [PMID 11788610].